Peptidoglycan recycling in Pseudomonas putida (strain ATCC 47054 / DSM 6125 / CFBP 8728 / NCIMB 11950 / KT2440)

Class: Cell wall biogenesis

Member: N-acetylmuramate/N-acetylglucosamine kinase, gene amgK (PP_0405), UniProt Q88QT3, EC 2.7.1.221
  N-acetyl-D-muramate + ATP = N-acetyl-alpha-D-muramate 1-phosphate + ADP + H(+) [RHEA:53720] PMID:23831760
  N-acetyl-D-glucosamine + ATP = N-acetyl-alpha-D-glucosamine 1-phosphate + ADP + H(+) [RHEA:53724] PMID:23831760
  Evidence for the pathway: experimental (PMID:23831760)
Member: Anhydro-N-acetylmuramic acid kinase, gene anmK (PP_0434), UniProt Q88QQ4, EC 2.7.1.170
  1,6-anhydro-N-acetyl-beta-muramate + ATP + H2O = N-acetyl-D-muramate 6-phosphate + ADP + H(+) [RHEA:24952]
  Evidence for the pathway: experimental (PMID:23831760)
Member: N-acetylmuramic acid 6-phosphate phosphatase, gene mupP (PP_1764), UniProt Q88M11, EC 3.1.3.105
  N-acetyl-D-muramate 6-phosphate + H2O = N-acetyl-D-muramate + phosphate [RHEA:53728] PMID:28351914
  Cofactors: Mg(2+)
  Function: Specifically catalyzes the dephosphorylation of N-acetylmuramate 6-phosphate (MurNAc-6P) to MurNac. Is involved in peptidoglycan recycling as part of a cell wall recycling pathway that bypasses de novo biosynthesis of the peptidoglycan precursor UDP-MurNAc. Plays a role in intrinsic resistance to fosfomycin, which targets the de novo synthesis of UDP-MurNAc. Shows a very low activity on GlcNAc-6P, and neither alpha-1-phosphorylated MurNAc, GlcNAc, or glucose nor glucosamine-6P or glucose-6P can be used as a substrate.
  Evidence for the pathway: experimental (PMID:28351914)
Member: N-acetylmuramate alpha-1-phosphate uridylyltransferase, gene murU (PP_0406), UniProt Q88QT2, EC 2.7.7.99
  N-acetyl-alpha-D-muramate 1-phosphate + UDP + H(+) = UDP-N-acetyl-alpha-D-muramate + phosphate [RHEA:53716] PMID:23831760, PMID:25767118
  Cofactors: Mg(2+)
  Regulation: Is completely inhibited by EDTA in vitro.
  Evidence for the pathway: experimental (PMID:23831760)
